Characterised fungal biosynthetic genes: FR901379 (FunBGCs)

Organism: Coleophoma empetri

Genes, in cluster order
- mcfA (WOZ30810.1): nonribosomal peptide synthetase McfA

References: PMID 36879280